Monoamine GPCRs
Gallus gallus pathway, WikiPathways WP839
This pathway was inferred from Homo sapiens pathway WP58(r20799)] with a 75% conversion rate.
Classified as: G protein mediated signaling pathway

G protein–coupled receptors (GPCRs) which are also known as seven-(pass)-transmembrane domain receptors, 7TM receptors, heptahelical receptors, serpentine receptor, and G protein–linked receptors (GPLR), constitute a large protein family of receptors that detect molecules outside the cell and activate internal signal transduction pathways and, ultimately, cellular responses. Coupling with G proteins, they are called seven-transmembrane receptors because they pass through the cell membrane seven times. Source: Wikipedia.


Monoamine GPCRs are Rhodopsin-like GPCRs that bind to monoamine neurotransmitters. Monoamine neurotransmitters.

Interactions (the order is not curated; it follows the arrows of the diagram):
1. (Acetylcholine, Muscarine) binds Muscarinic Acetylcholine Receptors
2. (Epinephrine, Norepinephrine) binds (ADRA2C, ADRA1A, ADRB3, ADRA1B, ADRA2A, ADRB1 (ADRB3), ADRA2B (ADRA2BL), ADRA1D, ADRB2)
3. Histamine binds (HRH1, HRH2)
4. Dopamine binds (DRD3, DRD5, DRD4, DRD2, DRD1)
5. Serotonin binds (HTR4, HTR5B, HTR6, HTR1D, HTR1E, HTR7, HTR2A, HTR1F, HTR5A, HTR2C, HTR2B, HTR1A, HTR1B)
6. DRD1 leads to Gs Pathway
7. HTR1A leads to Gi/Go Pathway
8. ADRA1A leads to Gq/G11 Pathway
9. HRH1 leads to Gq/G11 Pathway
10. CHRM1 leads to Gq/G11 Pathway
11. DRD2 leads to Gi/Go Pathway
12. HTR1B leads to Gi/Go Pathway
13. ADRA1B leads to Gq/G11 Pathway
14. HRH2 leads to Gs Pathway
15. CHRM2 leads to Gi/Go Pathway
16. DRD3 leads to Gi/Go Pathway
17. HTR1D leads to Gi/Go Pathway
18. ADRA1D leads to Gq/G11 Pathway
19. CHRM3 leads to Gq/G11 Pathway
20. DRD4 leads to Gi/Go Pathway
21. HTR1E leads to Gi/Go Pathway
22. ADRA2A leads to Gi/Go Pathway
23. ADRA2A leads to Gq/G11 Pathway
24. CHRM4 leads to Gi/Go Pathway
25. DRD5 leads to Gi/Go Pathway
26. HTR1F leads to Gi/Go Pathway
27. ADRA2B (ADRA2BL) leads to Gi/Go Pathway
28. CHRM5 leads to Gq/G11 Pathway
29. HTR2A leads to Gq/G11 Pathway
30. ADRA2C leads to Gi/Go Pathway
31. HTR2B leads to Gq/G11 Pathway
32. ADRB1 (ADRB3) leads to Gs Pathway
33. HTR2C leads to Gq/G11 Pathway
34. ADRB2 leads to Gs Pathway
35. ADRB3 leads to Gs Pathway
36. HTR5A leads to Gs Pathway
37. HTR7 leads to Gs Pathway

Genes and proteins (31): HRH1, ADRA2C, HTR4, DRD3, HRH2, CHRM3, ADRA1A, DRD5, DRD4, ADRB3, ADRA1B, CHRM2, HTR6, HTR1D, HTR1E, HTR7, CHRM4, DRD2, CHRM5, ADRA2A, HTR2A, HTR1F, DRD1, HTR5A, ADRA2BL, HTR2C, HTR2B, HTR1A, ADRA1D, HTR1B, ADRB2

Metabolites: Serotonin (CHEBI:28790), Epinephrine (HMDB0000068), Norepinephrine (HMDB0000216), Acetylcholine (HMDB0000895), Muscarine (PubChem-substance 9676), Histamine (CHEBI:18295), Dopamine (CHEBI:18243)

Diagram labels: Histamine Receptors; Dopamine Receptors; Serotonin Receptors; Adrenergic Receptors